MNXR144114: reaction in the MetaNetX namespace

Reaction: unknown isoflavone = dalcochinin-8'-O-beta-glucoside
Not balanced or not checked.
Compounds:
- unknown isoflavone (MNXM727229; metacycM:CPD-9715)
- dalcochinin-8'-O-beta-glucoside (MNXM8515; metacycM:CPD-9677), C29H34O12, charge 0, SMILES C=C(CO[C@@H]1O[C@H](CO)[C@@H](O)[C@H](O)[C@H]1O)[C@H]1CC2=C3OC4COC5=CC(OC)=C(OC)C=C5C4[C@@H](O)C3=CC=C2O1

The same reaction in each source database:
- MetaCyc RXN-9165: unknown isoflavone => dalcochinin-8'-O-beta-glucoside
